Possible Homo sapiens genes, matched automatically to the figure's text: DHX58, IFIH1, RIGI, HFM1, CTD, MAVS, SGCG, IFNA1

Caption: The RIG-I-like receptors RIG-I and MDA5 recognize certain immunostimulatory RNAs –virus- or host-derived– via their C-terminal domain (CTD) and helicase domain and then relay signaling through CARD-CARD interaction to MAVS, which is localized at mitochondria, mitochondrial-associated ER membranes (MAMs), and peroxisomes. MAVS elicits downstream signaling pathways to induce the transcription of antiviral genes, including type I and III interferons (IFNs) and proinflammatory cytokines, through the activities of IFN-regulatory factors (IRFs such as IRF3) and nuclear factor-κB (NF-κB). Cytokines produced upon RLR activation signal in an autocrine and paracrine manner to create an antiviral state or recruit immune cells to the site of infection. LGP2, the third RLR family member, modulates the activities of MDA5 and RIG-I in antiviral signaling. Furthermore, single-nucleotide polymorphisms (SNPs) in the genes encoding RIG-I and MDA5 and aberrant recognition of host-derived RNAs can drive autoimmune responses. CARD: caspase activation and recruitment domain
Paper: The RIG-I-like receptor family of immune proteins. Mariska van Huizen, et al. Mol Cell. 2025 Oct 16;85(20). PMC12616489, F1
Pathway figure: RIG-I-like receptors in antiviral defense and autoimmunity
